Caption: The CoA biosynthetic pathway for E. coli. The pathway for the biosynthesis of CoA is defined for E. coli and consists of a series of five enzymes (). Pantothenate (Pan) is transported into the cell by a sodium-dependent transporter (PanF), and efflux occurs by a separate mechanism using a yet unidentified protein(s) (, , ). Pantothenate kinase, the product of the coaA gene (, ), catalyzes the first step in the pathway, and this enzyme is potently feedback inhibited by CoA (, ). The next two steps are catalyzed by the bifunctional phosphopantothenoylcysteine (P-PanCys) synthase/P-PanCys decarboxylase encoded by the coaBC gene (formerly dfp) (). The coaD gene produces the P-PanSH adenylyltransferase (, ), and the coaE gene encodes the last enzyme in the pathway, dephospho-CoA (deP-CoA) kinase (). CoA is degraded by a phosphodiesterase to 3′,5′-ADP and P-PanSH (), but the gene encoding this activity is unknown. P-PanSH exits the cell by an unknown mechanism, but E. coli cannot incorporate extracellular P-PanSH into CoA (, ).
Paper: Role of Feedback Regulation of Pantothenate Kinase (CoaA) in Control of Coenzyme A Levels in Escherichia coli. Charles O. Rock, et al. J Bacteriol. 2003 Jun;185(11):3410-3415. PMC155388, F1
Pathway figure: The CoA biosynthetic pathway for E
